Chorismate biosynthesis in Saccharolobus solfataricus (strain ATCC 35092 / DSM 1617 / JCM 11322 / P2) (Sulfolobus solfataricus)

Class: Metabolic intermediate biosynthesis

Member: 3-phosphoshikimate 1-carboxyvinyltransferase, gene aroA (SSO0309), UniProt Q980I5, EC 2.5.1.19
  3-phosphoshikimate + phosphoenolpyruvate => 5-O-(1-carboxyvinyl)-3-phosphoshikimate + phosphate [RHEA:21256]
  Location: Cytoplasm
  Function: Catalyzes the transfer of the enolpyruvyl moiety of phosphoenolpyruvate (PEP) to the 5-hydroxyl of shikimate-3-phosphate (S3P) to produce enolpyruvyl shikimate-3-phosphate and inorganic phosphate.
  Evidence for the pathway: by sequence model

Sub-pathway: chorismate from D-erythrose 4-phosphate and phosphoenolpyruvate
Step 2 of 7: 3-dehydroquinate synthase, gene aroB (SSO0305), UniProt Q980I9, EC 4.2.3.4
  7-phospho-2-dehydro-3-deoxy-D-arabino-heptonate = 3-dehydroquinate + phosphate [RHEA:21968]
  Cofactors: NAD(+), Co(2+), Zn(2+)
  Location: Cytoplasm
  Function: Catalyzes the conversion of 3-deoxy-D-arabino-heptulosonate 7-phosphate (DAHP) to dehydroquinate (DHQ).
  Evidence for the pathway: by sequence model
Step 3 of 7: 3-dehydroquinate dehydratase, gene aroD (SSO0311), UniProt Q980I4, EC 4.2.1.10
  3-dehydroquinate = 3-dehydroshikimate + H2O [RHEA:21096]
  Function: Involved in the third step of the chorismate pathway, which leads to the biosynthesis of aromatic amino acids. Catalyzes the cis-dehydration of 3-dehydroquinate (DHQ) and introduces the first double bond of the aromatic ring to yield 3-dehydroshikimate.
  Evidence for the pathway: by sequence model
Step 4 of 7: Shikimate dehydrogenase (NADP(+)), gene aroE (SSO0306), UniProt Q980I8, EC 1.1.1.25
  shikimate + NADP(+) = 3-dehydroshikimate + NADPH + H(+) [RHEA:17737]
  Function: Involved in the biosynthesis of the chorismate, which leads to the biosynthesis of aromatic amino acids. Catalyzes the reversible NADPH linked reduction of 3-dehydroshikimate (DHSA) to yield shikimate (SA).
  Evidence for the pathway: by sequence model
Step 7 of 7: Chorismate synthase, gene aroC (SSO0307), UniProt Q980I7, EC 4.2.3.5
  5-O-(1-carboxyvinyl)-3-phosphoshikimate = chorismate + phosphate [RHEA:21020]
  Cofactors: FMNH2
  Evidence for the pathway: by sequence model
